periodate-oxidized adenosine 5'-triphosphate
Rattus norvegicus, Comparative Toxicogenomics Database, MeSH C004282

Interactions in context:
- periodate-oxidized adenosine 5'-triphosphate inhibits the reaction [TNF protein results in increased expression of AQP4 mRNA] (PMID 22298391)
